Ligand
Organism: Homo sapiens
Source: Wang, function

Members (23):
BDNF, BMP10, BMP2, BMP4, BMP5, BMP7, CCL3, CCL4, ELANE, FASLG, FGA, GDF15, GDNF, IGF1, NGF, PDGFA, PENK, PEX2, RELN, TNFSF10, TNFSF12, WAS, WNT6